EC 3.1.3.48: protein-tyrosine-phosphatase (BRENDA) (part 8 of 26)
Reaction: [a protein]-tyrosine phosphate + H2O = [a protein]-tyrosine + phosphate
Inhibitors (-) in Homo sapiens: (2Z)-2-[[5-(2-methyl-5-nitrophenyl)furan-2-yl]methylidene][1,3]thiazolo[3,2-a]benzimidazol-3(2H)-one [Ge 2016]; 3-([2-chloro-6-methoxy-4-[(E)-(3-oxo[1,3]thiazolo[3,2-a]benzimidazol-2(3H)-ylidene)methyl]phenoxy]methyl)benzoic acid [Ge 2016]; 3-[(E)-(3-oxo[1,3]thiazolo[3,2-a]benzimidazol-2(3H)-ylidene)methyl]benzoic acid [Ge 2016]; 3-[2,5-dimethyl-3-[(3-oxo-2,3-dihydro[1,3]thiazolo[3,2-a]benzimidazol-2-yl)methyl]-1H-pyrrol-1-yl]benzoic acid (irreversible inhibition, detailed kinetic analysis of the interaction between E4 and the catalytic domain of enzyme STEP, overview. kinact is 0.068/s) [Ge 2016]; 3-[3-(2,4-dichlorophenyl)propanoyl]-2-hydroxycyclohepta-2,4,6-trien-1-one [Ge 2016]; 4-(5-bromo-1,3-dioxo-1,3-dihydro-2H-isoindol-2-yl)-2-hydroxybenzoic acid [Ge 2016]; 4-[2-[(5-chloro-1,3-benzoxazol-2-yl)sulfanyl]acetamido]benzoic acid [Ge 2016]; 6-oxo-6H-cyclohepta[b]furan-5,7-dicarboxylic acid [Ge 2016]; identification of a benzo imidazole thiazole derivative as the specific irreversible inhibitor of protein tyrosine phosphatase, overview [Ge 2016]; [2-bromo-4-[(E)-(7,8-dimethyl-3-oxo[1,3]thiazolo[3,2-a]benzimidazol-2(3H)-ylidene)methyl]-6-ethoxyphenoxy]acetic acid (irreversible inhibition) [Ge 2016]; [[1-(4-chlorophenyl)-2-methyl-1H-indol-5-yl]oxy]acetic acid [Ge 2016]; (1R,5S,6S,6aR,7S,10S,10aS,11S)-10-(acetyloxy)-7-hydroxy-7,10a-dimethyl-4-methylidene-6-[(2-methylpropanoyl)oxy]-3-oxodecahydro-1H-1,5-methano-2-benzoxocin-11-yl 2-methylprop-2-enoate (no inhibition at 0.021 mM) [Abdjul 2018]; (3alpha,5beta,8alpha,9beta,10alpha,13alpha)-3-[[(2E)-4-phenylbut-2-enoyl]oxy]kaur-16-en-18-oic acid [Abdjul 2018]; (3aR,4R,4aR,5R,8R,8aR,9S,9aR)-8-(acetyloxy)-5-hydroxy-5,8a-dimethyl-3-methylidene-4-[(2-methylpropanoyl)oxy]-2-oxododecahydronaphtho[2,3-b]furan-9-yl 3-methylbutanoate (no inhibition at 0.020 mM) [Abdjul 2018]; (3aR,4R,4aR,5R,8R,8aS,9S,9aR)-8-(acetyloxy)-5,9-dihydroxy-5,8a-dimethyl-3-methylidene-2-oxododecahydronaphtho[2,3-b]furan-4-yl 2-methylprop-2-enoate (no inhibition at 0.025 mM) [Abdjul 2018]; (3aR,4R,4aR,5R,8R,8aS,9S,9aR)-8-(acetyloxy)-5,9-dihydroxy-5,8a-dimethyl-3-methylidene-2-oxododecahydronaphtho[2,3-b]furan-4-yl 2-methylpropanoate (no inhibition at 0.024 mM) [Abdjul 2018]; (5beta,8alpha,9beta,10alpha,13alpha)-kaur-16-en-18-oic acid [Abdjul 2018]; 15-hydroxykaur-9(11),16-dien-19-oic acid [Abdjul 2018]; 3alpha-angeloyloxypterokaurene L3 (18% inhibition at 0.024 mM) [Abdjul 2018]; 3alpha-cinnamoyloxypterokaurene L3 [Abdjul 2018]
Inhibitors (-) in Homo sapiens: 3alpha-tigloyloxypterokaurene L3 (no inhibition at 0.024 mM) [Abdjul 2018]; ent-17-hydroxykaur-15-en-19-oic acid (40% inhibition at 0.033 mM) [Abdjul 2018]; ent-3beta-angeloyloxykaur-16-en-19-oic acid [Abdjul 2018]; ent-3beta-tigloyloxykaur-16-en-19-oic acid [Abdjul 2018]; ent-kaur-9(11),16-dien-19-oic acid (29% inhibition at 0.033 mM) [Abdjul 2018]; wedelolide derivatives and structure-activity relationships of protein tyrosine phosphatase 1B inhibitory ent-kaurene diterpenes, determination and analysis of inhibitors isolated from aerial parts of Wedelia prostrata collected in Manado (Indonesia) and Wedelia chinensis collected on Iriomote Island (Okinawa, Japan). For inhibitory assays, 4-nitrophenyl phosphate is used as enzyme substrate [Abdjul 2018]; pterokaurene L3 (no inhibition at 0.031 mM) [Abdjul 2018]; rilobolide-6-O-methacrylate (no inhibition at 0.026 mM) [Abdjul 2018]; tetrachyrin [Abdjul 2018]; trilobolide-6-O-isobutyrate (no inhibition at 0.026 mM) [Abdjul 2018]; wedelolide D (32% inhibition at 0.020 mM) [Abdjul 2018]; wedelolide H (no inhibition at 0.023 mM) [Abdjul 2018]; wedelolide I (no inhibition at 0.021 mM) [Abdjul 2018]; wedelolide J (no inhibition at 0.021 mM) [Abdjul 2018]; 4-(((5Z)-2-(4-fluorophenylimino)-4-oxo-5-[(3-phenoxyphenyl)methylidene]thiazolidin-3-yl)methyl)benzoic acid [Ottana 2017]; 4-(((5Z)-2-(4-fluorophenylimino)-4-oxo-5-[(3-phenylmethoxyphenyl)methylidene]thiazolidin-3-yl)methyl)benzoic acid [Ottana 2017]; 4-(((5Z)-2-(4-fluorophenylimino)-4-oxo-5-[(4-phenoxyphenyl)methylidene]thiazolidin-3-yl) methyl)benzoic acid [Ottana 2017]; 4-(((5Z)-2-(4-fluorophenylimino)-4-oxo-5-[(4-phenylmethoxyphenyl)methylidene]thiazolidin-3-yl)methyl)benzoic acid [Ottana 2017]; 4-(((5Z)-4-oxo-5-[(3-phenoxyphenyl)methylidene]-2-thioxothiazolidin-3-yl)methyl)benzoic acid [Ottana 2017]; 4-(((5Z)-4-oxo-5-[(3-phenylmethoxyphenyl)methylidene]-2-thioxothiazolidin-3-yl)methyl)benzoic acid [Ottana 2017]; 4-(((5Z)-4-oxo-5-[(4-phenoxyphenyl)methylidene]-2-thioxothiazolidin-3-yl)methyl)benzoic acid [Ottana 2017]; 4-(((5Z)-4-oxo-5-[(4-phenylmethoxyphenyl)methylidene]-2-thioxothiazolidin-3-yl)methyl)benzoic acid [Ottana 2017]; 4-([(2E,5Z)-2-[(4-methoxyphenyl)imino]-4-oxo-5-[(3-phenoxyphenyl)methylidene]-1,3-thiazolidin-3-yl]methyl)benzoic acid [Ottana 2017]; 4-([(2E,5Z)-2-[(4-methoxyphenyl)imino]-4-oxo-5-[(4-phenoxyphenyl)methylidene]-1,3-thiazolidin-3-yl]methyl)benzoic acid [Ottana 2017]; 4-([(2E,5Z)-2-[(4-tert-butylphenyl)imino]-4-oxo-5-[(3-phenoxyphenyl)methylidene]-1,3-thiazolidin-3-yl]methyl)benzoic acid [Ottana 2017]
Inhibitors (-) in Homo sapiens: 4-([(2E,5Z)-2-[(4-tert-butylphenyl)imino]-4-oxo-5-[(4-phenoxyphenyl)methylidene]-1,3-thiazolidin-3-yl]methyl)benzoic acid [Ottana 2017]; 4-([(2E,5Z)-5-[[3-(benzyloxy)phenyl]methylidene]-2-[(4-methoxyphenyl)imino]-4-oxo-1,3-thiazolidin-3-yl]methyl)benzoic acid [Ottana 2017]; 4-([(2E,5Z)-5-[[3-(benzyloxy)phenyl]methylidene]-2-[(4-tert-butylphenyl)imino]-4-oxo-1,3-thiazolidin-3-yl]methyl)benzoic acid [Ottana 2017]; 4-([(2E,5Z)-5-[[4-(benzyloxy)phenyl]methylidene]-2-[(4-methoxyphenyl)imino]-4-oxo-1,3-thiazolidin-3-yl]methyl)benzoic acid [Ottana 2017]; 4-([(2E,5Z)-5-[[4-(benzyloxy)phenyl]methylidene]-2-[(4-tert-butylphenyl)imino]-4-oxo-1,3-thiazolidin-3-yl]methyl)benzoic acid [Ottana 2017]; 4-([(5Z)-2,4-dioxo-5-[(3-phenoxyphenyl)methylidene]-1,3-thiazolidin-3-yl]methyl)benzoic acid [Ottana 2017]; 4-([(5Z)-2,4-dioxo-5-[(4-phenoxyphenyl)methylidene]-1,3-thiazolidin-3-yl]methyl)benzoic acid [Ottana 2017]; 4-([(5Z)-2-(4-fluorophenylimino)-4-oxo-5-([3-(2-phenylethoxy)phenyl]methylidene)thiazolidin-3-yl]methyl)benzoic acid [Ottana 2017]; 4-([(5Z)-2-(4-fluorophenylimino)-4-oxo-5-([4-(2-phenylethoxy)phenyl]methylidene)thiazolidin-3-yl]methyl)benzoic acid [Ottana 2017]; 4-([(5Z)-4-oxo-5-[[3-(2-phenylethoxy)phenyl]methylidene)-2-thioxothiazolidin-3-yl]methyl]benzoic acid [Ottana 2017]; 4-([(5Z)-4-oxo-5-[[4-(2-phenylethoxy)phenyl]methylidene)-2-thioxothiazolidin-3-yl]methyl]benzoic acid [Ottana 2017]; 4-[[(2E,5Z)-2-[(4-methoxyphenyl)imino]-4-oxo-5-[[3-(2-phenylethoxy)phenyl]methylidene]-1,3-thiazolidin-3-yl]methyl]benzoic acid [Ottana 2017]; 4-[[(2E,5Z)-2-[(4-methoxyphenyl)imino]-4-oxo-5-[[4-(2-phenylethoxy)phenyl]methylidene]-1,3-thiazolidin-3-yl]methyl]benzoic acid [Ottana 2017]; 4-[[(2E,5Z)-2-[(4-tert-butylphenyl)imino]-4-oxo-5-[[3-(2-phenylethoxy)phenyl]methylidene]-1,3-thiazolidin-3-yl]methyl]benzoic acid [Ottana 2017]; 4-[[(2E,5Z)-2-[(4-tert-butylphenyl)imino]-4-oxo-5-[[4-(2-phenylethoxy)phenyl]methylidene]-1,3-thiazolidin-3-yl]methyl]benzoic acid [Ottana 2017]; 4-[[(2E,5Z)-4-oxo-5-[(3-phenoxyphenyl)methylidene]-2-(phenylimino)-1,3-thiazolidin-3-yl]methyl]benzoic acid [Ottana 2017]; 4-[[(2E,5Z)-4-oxo-5-[(4-phenoxyphenyl)methylidene]-2-(phenylimino)-1,3-thiazolidin-3-yl]methyl]benzoic acid [Ottana 2017]; 4-[[(2E,5Z)-4-oxo-5-[[3-(2-phenylethoxy)phenyl]methylidene]-2-(phenylimino)-1,3-thiazolidin-3-yl]methyl]benzoic acid [Ottana 2017]; 4-[[(2E,5Z)-4-oxo-5-[[4-(2-phenylethoxy)phenyl]methylidene]-2-(phenylimino)-1,3-thiazolidin-3-yl]methyl]benzoic acid [Ottana 2017]
Inhibitors (-) in Homo sapiens: 4-[[(2E,5Z)-5-[[3-(benzyloxy)phenyl]methylidene]-4-oxo-2-(phenylimino)-1,3-thiazolidin-3-yl]methyl]benzoic acid [Ottana 2017]; 4-[[(2E,5Z)-5-[[4-(benzyloxy)phenyl]methylidene]-4-oxo-2-(phenylimino)-1,3-thiazolidin-3-yl]methyl]benzoic acid [Ottana 2017]; 4-[[(5Z)-2,4-dioxo-5-[[3-(2-phenylethoxy)phenyl]methylidene]-1,3-thiazolidin-3-yl]methyl]benzoic acid [Ottana 2017]; 4-[[(5Z)-2,4-dioxo-5-[[4-(2-phenylethoxy)phenyl]methylidene]-1,3-thiazolidin-3-yl]methyl]benzoic acid [Ottana 2017]; 4-[[(5Z)-5-[[3-(benzyloxy)phenyl]methylidene]-2,4-dioxo-1,3-thiazolidin-3-yl]methyl]benzoic acid [Ottana 2017]; 4-[[(5Z)-5-[[4-(benzyloxy)phenyl]methylidene]-2,4-dioxo-1,3-thiazolidin-3-yl]methyl]benzoic acid [Ottana 2017]; 4-[(5-arylidene-4-oxothiazolidin-3-yl)methyl]benzoic acid derivatives determined as active potent allosteric inhibitors of protein tyrosine phosphatase 1B, in silico studies and in vitro evaluation as insulinomimetic and anti-inflammatory agents, binding modes and inhibitory mechanism, docking studies, detailed overview [Ottana 2017]; phosphorylation of PTPN12 at Ser19 changes its substrate interface, and by doing so, selectively decreases its activity toward the human epidermal growth factor receptor 2 (HER2)-pY1196 site, but not other HER2 phosphorylation sites or other known PTPN12 substrates, such as SRC, paxillin, PAK1,VAV2, p130Cas, FAK, and p190RhoGAP [Li 2018]; bis(2-ethyl-maltolato)oxidovanadium(IV) (noncompetitive inhibition of hydrolysis of 4-nitrophenyl phosphate and of phosphorylated undecapeptide substrate EGFR988-998 in the presence of bis(2-ethyl-maltolato)oxidovanadium(IV)) [Hon 2017]; bis(2-methyl-maltolato)oxidovanadium(IV) [Hon 2017]; bis(3-hydroxy-2-methyl-4(1H)pyridinonato)oxidovanadium(IV) [Hon 2017]; bis(acetylacetonato)oxidovanadium(IV) (acts as an uncompetitive inhibitor of PTP1B with DADEpYLIPQQG as the substrate, but this VO2+-chelate exhibits only apparent competitive inhibition of 4-nitrophenyl phosphate hydrolysis when catalyzed by PTP1B, differing from that observed in the hydrolysis of the phosphotyrosine-containing undecapeptide DADEpYLIPQQG mimicking residues 988-998 of the epidermal growth factor receptor (EGFR). Addition of 4-nitrophenyl phosphate after addition of saturating amounts of bis(acetylacetonato)oxidovanadium(IV) to PTP1B causes complete loss of catalytic activity) [Hon 2017]; inhibition of protein tyrosine phosphatase-1B by vanadyl (VO2+) chelates, competitive and noncompetitive inhibition modes, overview [Hon 2017]
Inhibitors (-) in Homo sapiens: orthovanadate (competitive inhibitor) [Hon 2017]; 1-(1,3-benzodioxol-5-yl)-2-([1-(4-hydroxyphenyl)-1H-1,2,3,4-tetraazol-5-yl]sulfanyl)-1-ethanone (88% inhibition at 0.2 mM) [Sarabia-Sanchez 2017]; 2-[6-chloro-5-(1-naphthalyloxy)-1H-benzimidazol-2-yl]thio-N-(thiazol-2-yl)acetamide (mixed-type inhibition, 99% inhibition at 0.2 mM) [Sarabia-Sanchez 2017]; 4-(5-[5-(3,5-dichlorophenoxy)-2-furyl]-1,2,4-oxadiazol-3-yl)phenyl-N,N-dimethylsulfamate (85% inhibition at 0.2 mM) [Sarabia-Sanchez 2017]; 5-chloro-2-[methyl(methylidene)-lambda4-sulfanyl]-6-[(naphthalen-2-yl)oxy]-1H-benzimidazole (65% inhibition at 0.2 mM) [Sarabia-Sanchez 2017]; 5-chloro-N-[6-chloro-5-(2,3-dichlorophenoxy)-1H-benzimidazol-2-yl]-1-methyl-2-(methylthio)-1H-benz-imidazole-6-carboxamide (mixed-type inhibition, complete inhibition at 0.2 mM) [Sarabia-Sanchez 2017]; chemical library screening, kinetic and computational studies of mixed-type inhibitors of protein tyrosine phosphatase 1B, docking and molecular dynamic simulations studies, and enzyme interaction analysis, overview. For the inhibition assays, 4-nitrophenyl phosphate is used as enzyme substrate [Sarabia-Sanchez 2017]; N-(3-chloro-4-fluorophenyl)-2-[(6,7-dimethoxy-4-oxo-3-phenyl-3,4-dihydro-2-quinazolinyl)sulfanyl]acetamide (80% inhibition at 0.2 mM) [Sarabia-Sanchez 2017]; N-(3-[(3,5-difluorobenzyl)oxy]pyridin-2-yl)-4-pentylbenzenesulfonamide (74% inhibition at 0.2 mM) [Sarabia-Sanchez 2017]; N-1-(2-[(2-oxo-4-propyl-2H-chromen-7-yl)oxy]propanoyl)-3-(trifluoromethyl)benzene-1-sulfonohydrazide (84% inhibition at 0.2 mM) [Sarabia-Sanchez 2017]; N-[6-chloro-5-(2,3-dichlorophenoxy)-1-methyl-1H-benzimidazol-2-yl]acetamide (70% inhibition at 0.2 mM) [Sarabia-Sanchez 2017]; N-[6-chloro-5-(2,3-dichlorophenoxy)-1H-benzimidazol-2-yl]-2,2,2-trifluoroacetamide (mixed-type inhibition, 92% inhibition at 0.2 mM) [Sarabia-Sanchez 2017]; NaCl (inhibits the catalytic domain by 60% at 2 M) [Jiang 2015]
Ki in Homo sapiens: 2 mM for 2-(oxalyl-amino)-4,7-dihydro-5H-thieno[2,3-c]thiopyran-3-carboxylic acid (pH 5.5, 25°C, isozyme PTP1B) [Peters 2000]; 19 mM for 2-(oxalyl-amino)-4,7-dihydro-5H-thieno[2,3-c]thiopyran-3-carboxylic acid (pH 5.5, 25°C, isozyme PTPalpha, mutant Q259G) [Peters 2000]; 33 mM for 2-(oxalyl-amino)-4,7-dihydro-5H-thieno[2,3-c]thiopyran-3-carboxylic acid (pH 5.5, 25°C, isozyme PTP1B, mutant G259Q) [Peters 2000]; 81 mM for 2-(oxalyl-amino)-4,7-dihydro-5H-thieno[2,3-c]thiopyran-3-carboxylic acid (pH 5.5, 25°C, isozyme PTPalpha) [Peters 2000]; 0.00037 mM for 6-((1-(benzylsulfonyl)piperidin-4-yl)amino)-3-(carboxymethoxy)thieno(3,2-b)(1)benzothiophene-2-carboxylic acid (pH 7.0, 22°C) [Moretto 2006]; 0.00068 mM for 3-(carboxymethoxy)-6-((cyclohexylmethyl)-amino)thieno(3,2-b)(1)benzothiophene-2-carboxylic acid (pH 7.0, 22°C) [Moretto 2006]; 0.00074 mM for 3-(carboxymethoxy)-6-(cyclohexylamino)-thieno(3,2-b)(1)benzothiophene-2-carboxylic acid (pH 7.0, 22°C) [Moretto 2006]; 0.00092 mM for 3-(carboxymethoxy)-5-((cyclohexylmethyl)-amino)thieno(3,2-b)(1)benzothiophene-2-carboxylic acid (pH 7.0, 22°C) [Moretto 2006]; 0.0016 mM for 3-(carboxymethoxy)-6-((1-(ethylsulfonyl)-piperidin-4-yl)amino)thieno(3,2-b)(1)benzo-thiophene-2-carboxylic acid (pH 7.0, 22°C) [Moretto 2006]; 0.0017 mM for 3-(carboxymethoxy)-5-(cyclohexylamino)-thieno(3,2-b)(1)benzothiophene-2-carboxylic acid (pH 7.0, 22°C) [Moretto 2006]; 0.0024 mM for 3-(carboxymethoxy)-6-(tetrahydro-2H-pyran-4-ylamino)thieno(3,2-b)(1)benzothiophene-2-carboxylic acid (pH 7.0, 22°C) [Moretto 2006]; 0.0092 mM for 3-(carboxymethoxy)thieno(3,2-b)(1)benzo-thiophene-2-carboxylic acid (pH 7.0, 22°C) [Moretto 2006]; 0.01 mM for 3-(carboxymethoxy)-5-chlorothieno(3,2-b)(1)benzothiophene-2-carboxylic acid (pH 7.0, 22°C) [Moretto 2006]; 0.011 mM for 3-carboxymethoxy-naphtho(1,2-b)thiophene-2-carboxylic acid (pH 7.0, 22°C) [Moretto 2006]; 0.02 mM for 3-carboxymethoxy-6-(5-methyl-1-phenyl-1H-pyrazol-3-ylcarbamoyl)-benzo(b)thiophene-2-carboxylic acid (pH 7.0, 22°C) [Moretto 2006]; 0.026 mM for 3-carboxymethoxy-6-(4-hydroxyphenyl)-benzo(b)-thiophene-2-carboxylic acid (pH 7.0, 22°C) [Moretto 2006]; 0.03 mM for 3-carboxymethoxy-6-thiophen-2-yl-benzo(b)-thiophene-2-carboxylic acid (pH 7.0, 22°C) [Moretto 2006]; 0.035 mM for 3-(carboxymethoxy)-6-chlorothieno(3,2-b)(1)benzothiophene-2-carboxylic acid (pH 7.0, 22°C) [Moretto 2006]; 0.037 mM for 3-carboxymethoxy-7-methyl-benzo(b)-thiophene-2-carboxylic acid (pH 7.0, 22°C) [Moretto 2006]
Ki in Homo sapiens: 0.042 mM for 6-bromo-3-carboxymethoxy-benzo(b)-thiophene-2-carboxylic acid (pH 7.0, 22°C) [Moretto 2006]; 0.052 mM for 3-(carboxy-fluoro-methoxy)-6-chloro-benzo(b)thiophene-2-carboxylic acid (pH 7.0, 22°C) [Moretto 2006]; 0.061 mM for 3-carboxymethoxy-6-chloro-benzo(b)-thiophene-2-carboxylic acid (pH 7.0, 22°C) [Moretto 2006]; 0.077 mM for 3-(carboxymethoxy)thieno(3,2-b)pyridine-2-carboxylic acid (pH 7.0, 22°C) [Moretto 2006]; 0.119 mM for 3-carboxymethoxy-7-chloro-benzo(b)-thiophene-2-carboxylic acid (pH 7.0, 22°C) [Moretto 2006]; 0.128 mM for 3-carboxymethoxy-6-phenylbenzo(b)-thiophene-2-carboxylic acid (pH 7.0, 22°C) [Moretto 2006]; 0.16 mM for 3-(carboxymethoxy)benzo(b)thiophene-2-carboxylic acid (pH 7.0, 22°C) [Moretto 2006]; 0.2 mM for 3-(carboxymethoxy)thieno(2,3-b)pyridine-2-carboxylic acid (pH 5.5, 22°C) [Moretto 2006]; 0.23 mM for 3-(carboxymethoxy)thieno(2,3-b)pyridine-2-carboxylic acid (pH 7.4, 22°C) [Moretto 2006]; 0.28 mM for 3-(carboxymethoxy)thieno(3,2-b)thiophene-2-carboxylic acid (pH 7.0, 22°C) [Moretto 2006]; 0.5 mM for 3-carboxymethoxy-thieno(3,2-c)quinoline-2-carboxylic acid (pH 7.0, 22°C) [Moretto 2006]; 0.86 mM for 3-(carboxymethoxy)-2-naphthoic acid (pH 7.0, 22°C) [Moretto 2006]; 2.5 mM for 3-(carboxymethoxy)furo(2,3-b)pyridine-2-carboxylic acid (pH 7.0, 22°C) [Moretto 2006]; 2.5 mM for 3-(carboxymethoxy)-6-methylthieno(3,2-c)pyridine-2-carboxylic acid (pH 7.0, 22°C) [Moretto 2006]; 2.5 mM for 3-(1-carboxy-ethoxy)-6-chloro-benzo(b)-thiophene-2-carboxylic acid (pH 7.0, 22°C) [Moretto 2006]; 0.01 mM for 16alphaH,17-isovaleryloxy-ent-kauran-19-oic acid (pH 6.0, 30°C) [Na 2006a]; 0.00017 mM for 2-((carboxycarbonyl)amino)-5-((5-hydroxy-1,3-dioxo-1,3-dihydro-2H-isoindol-2-yl)methyl)-4,7-dihydro-5H-thieno(2,3-c)pyran-3-carboxylic acid (isoform PTP1B, mutant D48N, H 7.0, 25°C) [Lund 2004]; 0.00019 mM for 2-((carboxycarbonyl)amino)-5-((4-hydroxy-1,3-dioxo-1,3-dihydro-2H-isoindol-2-yl)methyl)-4,7-dihydro-5H-thieno(2,3-c)pyran-3-carboxylic acid (isoform PTP1B, mutant D48N, pH 7.0, 25°C) [Lund 2004]; 0.00019 mM for 2-((carboxycarbonyl)amino)-5-((5-hydroxy-1,3-dioxo-1,3-dihydro-2H-isoindol-2-yl)methyl)-4,7-dihydro-5H-thieno(2,3-c)pyran-3-carboxylic acid (isoform PTP1B, mutant R47N/D48N, pH 7.0, 25°C) [Lund 2004]; 0.0003 mM for (5S)-2-((carboxycarbonyl)amino)-5-((1,3-dioxo-1,3-dihydro-2H-isoindol-2-yl)methyl)-4,7-dihydro-5H-thieno(2,3-c)pyran-3-carboxylic acid (isoform PTP1B, mutant D48N, pH 7.0, 25°C) [Lund 2004]; 0.00031 mM for 2-((carboxycarbonyl)amino)-5-((4-hydroxy-1,3-dioxo-1,3-dihydro-2H-isoindol-2-yl)methyl)-4,7-dihydro-5H-thieno(2,3-c)pyran-3-carboxylic acid (isoform PTP1B, mutant R47N/D48N, pH 7.0, 25°C) [Lund 2004]
Ki in Homo sapiens: 0.00033 mM for (5S)-2-((carboxycarbonyl)amino)-5-((1,3-dioxo-1,3-dihydro-2H-isoindol-2-yl)methyl)-4,7-dihydro-5H-thieno(2,3-c)pyran-3-carboxylic acid (isoform PTP1B, mutant R47N/D48N, pH 7.0, 25°C) [Lund 2004]; 0.00049 mM for 2-((carboxycarbonyl)amino)-5-((5-hydroxy-1,3-dioxo-1,3-dihydro-2H-isoindol-2-yl)methyl)-4,7-dihydro-5H-thieno(2,3-c)pyran-3-carboxylic acid (isoform PTPbeta, pH 7.0, 25°C) [Lund 2004]; 0.00055 mM for (5S)-2-((carboxycarbonyl)amino)-5-((1,3-dioxo-1,3-dihydro-2H-isoindol-2-yl)methyl)-4,7-dihydro-5H-thieno(2,3-c)pyran-3-carboxylic acid (isoform PTPbeta, pH 7.0, 25°C) [Lund 2004]; 0.00061 mM for 2-((carboxycarbonyl)amino)-5-((4-fluoro-1,3-dioxo-1,3-dihydro-2H-isoindol-2-yl)methyl)-4,7-dihydro-5H-thieno(2,3-c)pyran-3-carboxylic acid (isoform PTP1B, mutant D48N, pH 7.0, 25°C) [Lund 2004]; 0.00061 mM for 2-((carboxycarbonyl)amino)-5-((4-hydroxy-1,3-dioxo-1,3-dihydro-2H-isoindol-2-yl)methyl)-4,7-dihydro-5H-thieno(2,3-c)pyran-3-carboxylic acid (isoform PTP1B, pH 7.0, 25°C) [Lund 2004]; 0.00061 mM for 2-((carboxycarbonyl)amino)-5-((4-hydroxy-1,3-dioxo-1,3-dihydro-2H-isoindol-2-yl)methyl)-4,7-dihydro-5H-thieno(2,3-c)pyran-3-carboxylic acid (isoform PTPbeta, pH 7.0, 25°C) [Lund 2004]; 0.00067 mM for 2-((carboxycarbonyl)amino)-5-((4-fluoro-1,3-dioxo-1,3-dihydro-2H-isoindol-2-yl)methyl)-4,7-dihydro-5H-thieno(2,3-c)pyran-3-carboxylic acid (isoform PTP1B, mutant R47N/D48N, pH 7.0, 25°C) [Lund 2004]; 0.00073 mM for 2-((carboxycarbonyl)amino)-5-((4-fluoro-1,3-dioxo-1,3-dihydro-2H-isoindol-2-yl)methyl)-4,7-dihydro-5H-thieno(2,3-c)pyran-3-carboxylic acid (isoform PTPbeta, pH 7.0, 25°C) [Lund 2004]; 0.00091 mM for 2-((carboxycarbonyl)amino)-5-((1,3-dioxo-1,3-dihydro-2H-isoindol-2-yl)methyl)-4,7-dihydro-5H-thieno(2,3-c)pyran-3-carboxylic acid (isoform PTP1B, mutant D48N, pH 7.0, 25°C) [Lund 2004]; 0.00094 mM for 2-((carboxycarbonyl)amino)-5-((1,3-dioxo-1,3-dihydro-2H-isoindol-2-yl)methyl)-4,7-dihydro-5H-thieno(2,3-c)pyran-3-carboxylic acid (isoform PTP1B, mutant R47N/D48N, pH 7.0, 25°C) [Lund 2004]; 0.00128 mM for 2-((carboxycarbonyl)amino)-5-((1,3-dioxo-1,3-dihydro-2H-isoindol-2-yl)methyl)-4,7-dihydro-5H-thieno(2,3-c)pyran-3-carboxylic acid (isoform PTPbeta, pH 7.0, 25°C) [Lund 2004]; 0.0038 mM for 2-((carboxycarbonyl)amino)-5-((4-hydroxy-1,3-dioxo-1,3-dihydro-2H-isoindol-2-yl)methyl)-4,7-dihydro-5H-thieno(2,3-c)pyran-3-carboxylic acid (isoform PTPbeta, mutant N47R/N48D, pH 7.0, 25°C) [Lund 2004]; 0.019 mM for 2-((carboxycarbonyl)amino)-4,7-dihydro-5H-thieno(2,3-c)pyran-3-carboxylic acid (isoform PTP1B, mutant R47N/D48N, pH 7.0, 25°C) [Lund 2004]
Ki in Homo sapiens: 0.02 mM for 2-((carboxycarbonyl)amino)-4,7-dihydro-5H-thieno(2,3-c)pyran-3-carboxylic acid (isoform PTP1B, mutant D48N, pH 7.0, 25°C) [Lund 2004]; 0.023 mM for (5R)-2-((carboxycarbonyl)amino)-5-((1,3-dioxo-1,3-dihydro-2H-isoindol-2-yl)methyl)-4,7-dihydro-5H-thieno(2,3-c)pyran-3-carboxylic acid (isoform PTP1B, mutant D48N, pH 7.0, 25°C) [Lund 2004]; 0.027 mM for (5R)-2-((carboxycarbonyl)amino)-5-((1,3-dioxo-1,3-dihydro-2H-isoindol-2-yl)methyl)-4,7-dihydro-5H-thieno(2,3-c)pyran-3-carboxylic acid (isoform PTPbeta, pH 7.0, 25°C) [Lund 2004]; 0.03 mM for (5R)-2-((carboxycarbonyl)amino)-5-((1,3-dioxo-1,3-dihydro-2H-isoindol-2-yl)methyl)-4,7-dihydro-5H-thieno(2,3-c)pyran-3-carboxylic acid (isoform PTP1B, mutant R47N/D48N, pH 7.0, 25°C) [Lund 2004]; 0.048 mM for 2-((carboxycarbonyl)amino)-4,7-dihydro-5H-thieno(2,3-c)pyran-3-carboxylic acid (isoform PTPbeta, pH 7.0, 25°C) [Lund 2004]; 0.057 mM for (5S)-2-((carboxycarbonyl)amino)-5-((1,3-dioxo-1,3-dihydro-2H-isoindol-2-yl)methyl)-4,7-dihydro-5H-thieno(2,3-c)pyran-3-carboxylic acid (isoform PTPbeta, mutant N47R/N48D, pH 7.0, 25°C) [Lund 2004]; 0.064 mM for 2-((carboxycarbonyl)amino)-5-((5-hydroxy-1,3-dioxo-1,3-dihydro-2H-isoindol-2-yl)methyl)-4,7-dihydro-5H-thieno(2,3-c)pyran-3-carboxylic acid (isoform PTP1B, pH 7.0, 25°C) [Lund 2004]; 0.08 mM for 2-((carboxycarbonyl)amino)-5-((1,3-dioxo-1,3-dihydro-2H-isoindol-2-yl)methyl)-4,7-dihydro-5H-thieno(2,3-c)pyran-3-carboxylic acid (isoform PTP1B, pH 7.0, 25°C) [Lund 2004]; 0.084 mM for 2-((carboxycarbonyl)amino)-5-((4-fluoro-1,3-dioxo-1,3-dihydro-2H-isoindol-2-yl)methyl)-4,7-dihydro-5H-thieno(2,3-c)pyran-3-carboxylic acid (isoform PTPbeta, mutant N47R/N48D, pH 7.0, 25°C) [Lund 2004]; 0.088 mM for 2-((carboxycarbonyl)amino)-5-((5-hydroxy-1,3-dioxo-1,3-dihydro-2H-isoindol-2-yl)methyl)-4,7-dihydro-5H-thieno(2,3-c)pyran-3-carboxylic acid (isoform PTPbeta, mutant N47R/N48D, pH 7.0, 25°C) [Lund 2004]; 0.1 mM for 2-((carboxycarbonyl)amino)-4,7-dihydro-5H-thieno(2,3-c)pyran-3-carboxylic acid (isoform PTP1B, pH 7.0, 25°C) [Lund 2004]; 0.1 mM for (5R)-2-((carboxycarbonyl)amino)-5-((1,3-dioxo-1,3-dihydro-2H-isoindol-2-yl)methyl)-4,7-dihydro-5H-thieno(2,3-c)pyran-3-carboxylic acid (isoform PTP1B, pH 7.0, 25°C) [Lund 2004]; 0.1 mM for (5R)-2-((carboxycarbonyl)amino)-5-((1,3-dioxo-1,3-dihydro-2H-isoindol-2-yl)methyl)-4,7-dihydro-5H-thieno(2,3-c)pyran-3-carboxylic acid (isoform PTPbeta, mutant N47R/D48N, pH 7.0, 25°C) [Lund 2004]; 0.109 mM for 2-((carboxycarbonyl)amino)-4,7-dihydro-5H-thieno(2,3-c)pyran-3-carboxylic acid (isoform PTPbeta, mutant N47R/N48D, pH 7.0, 25°C) [Lund 2004]
Ki in Homo sapiens: 0.113 mM for (5S)-2-((carboxycarbonyl)amino)-5-((1,3-dioxo-1,3-dihydro-2H-isoindol-2-yl)methyl)-4,7-dihydro-5H-thieno(2,3-c)pyran-3-carboxylic acid (isoform PTP1B, pH 7.0, 25°C) [Lund 2004]; 0.115 mM for 2-((carboxycarbonyl)amino)-5-((1,3-dioxo-1,3-dihydro-2H-isoindol-2-yl)methyl)-4,7-dihydro-5H-thieno(2,3-c)pyran-3-carboxylic acid (isoform PTPbeta, mutant N47R/N48D, pH 7.0, 25°C) [Lund 2004]; 0.147 mM for 2-((carboxycarbonyl)amino)-5-((4-fluoro-1,3-dioxo-1,3-dihydro-2H-isoindol-2-yl)methyl)-4,7-dihydro-5H-thieno(2,3-c)pyran-3-carboxylic acid (isoform PTP1B, pH 7.0, 25°C) [Lund 2004]; 0.0000024 mM for N-((4-(difluoro(phosphono)methyl)phenyl)acetyl)-L-alpha-aspartyl-4-(difluoro(phosphono)methyl)-L-phenylalaninamide [Liang 2005]; 0.000026 mM for 4-(difluoro(phosphono)methyl)-N-pentadecanoyl-L-phenylalanyl-L-a-aspartyl-4-(difluoro(phosphono)methyl)-L-phenylalaninamide [Liang 2005]; 0.002 mM for ursolic acid (pH 6.0, 37°C) [Na 2006b]; 0.00023 mM for acrolein (in sodium acetate (100 mM), bis-Tris (50 mM), Tris (50 mM), diethylenetriaminepentaacetic acid (5 mM), and 2,5-dimethylfuran (5% v/v), at pH 7 and 25°C) [Seiner 2007]; 0.000017 mM for fluorescein arsenical hairpin binder (CCPGCC-insertion mutant TCPTP-187) [Zhang 2008a]; 0.000038 mM for fluorescein arsenical hairpin binder (CCPGCC-insertion mutant PTPH1-816) [Zhang 2008a]; 0.000039 mM for fluorescein arsenical hairpin binder (CCPGCC-insertion mutant PTPHalpha-406) [Zhang 2008a]; 0.000046 mM for fluorescein arsenical hairpin binder (CCPGCC-insertion mutant PTP1B-186) [Zhang 2008a]; 0.000053 mM for fluorescein arsenical hairpin binder (CCPGCC-insertion mutant PTP-PEST-204) [Zhang 2008a]; 0.000089 mM for fluorescein arsenical hairpin binder (CCPGCC-insertion mutant HePTPH-211) [Zhang 2008a]; 0.00037 mM for fluorescein arsenical hairpin binder (CCPGCC-insertion mutant FAP-1-2364) [Zhang 2008a]; 0.017 mM for PO43- (active site-directed inhibitor) [Bhattacharya 2008]; 0.0007 mM for orthovanadate (Ki value for inhibition of wild type Shp2) [Hellmuth 2008]; 0.00073 mM for phenylhydrazonopyrazolone sulfonate 1 (Ki value for inhibition of wild type Shp2) [Hellmuth 2008]; 0.0053 mM for suramin (Ki value for inhibition of wild type PTP1B) [Hellmuth 2008]; 0.0057 mM for suramin (Ki value for inhibition of wild type Shp2) [Hellmuth 2008]; 0.0058 mM for phenylhydrazonopyrazolone sulfonate 1 (Ki value for inhibition of mutant Shp2 R362K) [Hellmuth 2008]; 0.0058 mM for phenylhydrazonopyrazolone sulfonate 1 (Ki value for inhibition of wild type PTP1B) [Hellmuth 2008]
Ki in Homo sapiens: 0.0107 mM for phenylhydrazonopyrazolone sulfonate 1 (Ki value for inhibition of wild type Shp1) [Hellmuth 2008]; inhibition kinetics of WPD loop insertion cysteine mutants with FlAsH, overview [Zhang 2008c]; PTPB1 inhibition kinetics, overview [Seo 2009a]; 0.00001 mM for aquastatin A [Seo 2009b]; inhibition kinetics [Na 2009]; 0.0034 mM for lupeol (pH 6.0, 37°C) [Na 2009]; 0.0118 mM for lupenone (pH 6.0, 37°C) [Na 2009]; 0.0019 mM for (2E)-3-(5-bromo-4-hydroxy-2-methoxyphenyl)-1-[4-methoxy-3-(3-methylbut-3-en-2-yl)phenyl]prop-2-en-1-one (pH not specified in the publication, temperature not specified in the publication) [Liu 2011]; 0.0023 mM for 4-[(2E)-3-(5-bromo-4-hydroxy-2-methoxyphenyl)prop-2-enoyl]phenyl 4-bromobenzoate (pH not specified in the publication, temperature not specified in the publication) [Liu 2011]; 0.0024 mM for 4-[(2E)-3-(5-bromo-4-hydroxy-2-methoxyphenyl)prop-2-enoyl]phenyl 4-tert-butylbenzoate (pH not specified in the publication, temperature not specified in the publication) [Liu 2011]; 0.0026 mM for (2E)-3-(5-bromo-4-hydroxy-2-methoxyphenyl)-1-[4-(piperidin-1-yl)phenyl]prop-2-en-1-one (pH not specified in the publication, temperature not specified in the publication) [Liu 2011]; 0.0026 mM for (2E)-3-(5-bromo-2,4-dihydroxyphenyl)-1-[4-methoxy-3-(3-methylbut-3-en-2-yl)phenyl]prop-2-en-1-one (pH not specified in the publication, temperature not specified in the publication) [Liu 2011]; 0.0027 mM for (2E)-3-(5-bromo-4-hydroxy-2-methoxyphenyl)-1-[4-[(4-methylphenyl)sulfonyl]phenyl]prop-2-en-1-one (pH not specified in the publication, temperature not specified in the publication) [Liu 2011]; 0.0029 mM for (2E)-1-[3-(benzyloxy)phenyl]-3-(5-bromo-4-hydroxy-2-methoxyphenyl)prop-2-en-1-one (pH not specified in the publication, temperature not specified in the publication) [Liu 2011]; 0.0029 mM for (2E)-3-(5-bromo-4-hydroxy-2-methoxyphenyl)-1-[4-methoxy-3-(3-methylbut-2-en-1-yl)phenyl]prop-2-en-1-one (pH not specified in the publication, temperature not specified in the publication) [Liu 2011]; 0.0029 mM for (2E)-3-[5-bromo-2-hydroxy-4-(tetrahydro-2H-pyran-2-yloxy)phenyl]-1-[4-methoxy-3-(3-methylbut-3-en-2-yl)phenyl]prop-2-en-1-one (pH not specified in the publication, temperature not specified in the publication) [Liu 2011]; 0.0031 mM for ursolic acid (pH not specified in the publication, temperature not specified in the publication) [Liu 2011]; 0.0034 mM for (2E)-3-(5-bromo-4-hydroxy-2-methoxyphenyl)-1-[4-[di(prop-2-en-1-yl)amino]phenyl]prop-2-en-1-one (pH not specified in the publication, temperature not specified in the publication) [Liu 2011]
Ki in Homo sapiens: 0.0034 mM for N-[4-[(2E)-3-(5-bromo-4-hydroxy-2-methoxyphenyl)prop-2-enoyl]phenyl]-4-tert-butylbenzamide (pH not specified in the publication, temperature not specified in the publication) [Liu 2011]; 0.0035 mM for (2E)-3-(5-bromo-4-hydroxy-2-methoxyphenyl)-1-[4-[(3-methylbut-2-en-1-yl)oxy]phenyl]prop-2-en-1-one (pH not specified in the publication, temperature not specified in the publication) [Liu 2011]; 0.0035 mM for (2E)-3-(5-bromo-4-hydroxy-2-methoxyphenyl)-1-[2-[di(prop-2-en-1-yl)amino]phenyl]prop-2-en-1-one (pH not specified in the publication, temperature not specified in the publication) [Liu 2011]; 0.0042 mM for (2E)-3-(5-bromo-4-hydroxy-2-methoxyphenyl)-1-(4-butoxyphenyl)prop-2-en-1-one (pH not specified in the publication, temperature not specified in the publication) [Liu 2011]; 0.0044 mM for (2E)-3-(5-bromo-4-hydroxy-2-methoxyphenyl)-1-[4-hydroxy-3-(prop-2-en-1-yl)phenyl]prop-2-en-1-one (pH not specified in the publication, temperature not specified in the publication) [Liu 2011]; 0.0044 mM for (2E)-3-(5-bromo-4-hydroxy-2-methoxyphenyl)-1-[4-hydroxy-3-(3-methylbut-2-en-1-yl)phenyl]prop-2-en-1-one (pH not specified in the publication, temperature not specified in the publication) [Liu 2011]; 0.0045 mM for (2E)-3-(5-bromo-4-hydroxy-2-methoxyphenyl)-1-[3-[di(prop-2-en-1-yl)amino]phenyl]prop-2-en-1-one (pH not specified in the publication, temperature not specified in the publication) [Liu 2011]; 0.0049 mM for 4-[(2E)-3-(5-bromo-4-hydroxy-2-methoxyphenyl)prop-2-enoyl]phenyl benzoate (pH not specified in the publication, temperature not specified in the publication) [Liu 2011]; 0.0049 mM for (2E)-3-(5-bromo-4-hydroxy-2-methoxyphenyl)-1-[3-(piperidin-1-yl)phenyl]prop-2-en-1-one (pH not specified in the publication, temperature not specified in the publication) [Liu 2011]; 0.0053 mM for (2E)-3-(5-bromo-4-hydroxy-2-methoxyphenyl)-1-[4-hydroxy-3-(3-methylbut-3-en-2-yl)phenyl]prop-2-en-1-one (pH not specified in the publication, temperature not specified in the publication) [Liu 2011]; 0.0053 mM for (2E)-3-(5-bromo-4-hydroxy-2-methoxyphenyl)-1-[4-methoxy-3-(prop-2-en-1-yl)phenyl]prop-2-en-1-one (pH not specified in the publication, temperature not specified in the publication) [Liu 2011]; 0.006 mM for (2E)-3-(5-bromo-4-hydroxy-2-methoxyphenyl)-1-[4-(1H-pyrazol-1-yl)phenyl]prop-2-en-1-one (pH not specified in the publication, temperature not specified in the publication) [Liu 2011]; 0.0062 mM for (2E)-1-(4-aminophenyl)-3-(5-bromo-4-hydroxy-2-methoxyphenyl)prop-2-en-1-one (pH not specified in the publication, temperature not specified in the publication) [Liu 2011]

References:
[Peters 2000] Peters, G.H.; Iversen, L.F.; Branner, S.; Andersen, H.S.; Mortensen, S.B.; Olsen, O.H.; Moller, K.B.; Moller, N.P.H. Residue 259 is a key determinant of substrate specificity of protein-tyrosine phosphatases 1B and alpha (2000), J. Biol. Chem., 275, 18201-18209.
[Moretto 2006] Moretto, A.F.; Kirincich, S.J.; Xu, W.X.; Smith, M.J.; Wan, Z.K.; Wilson, D.P.; Follows, B.C.; Binnun, E.; Joseph-McCarthy, D.; Foreman, K.; Erbe, D.V.; Zhang, Y.L.; Tam, S.K.; Tam, S.Y.; Lee, J. Bicyclic and tricyclic thiophenes as protein tyrosine phosphatase 1B inhibitors (2006), Bioorg. Med. Chem., 14, 2162-2177.
[Na 2006a] Na, M.; Oh, W.K.; Kim, Y.H.; Cai, X.F.; Kim, S.; Kim, B.Y.; Ahn, J.S. Inhibition of protein tyrosine phosphatase 1B by diterpenoids isolated from Acanthopanax koreanum (2006), Bioorg. Med. Chem. Lett., 16, 3061-3064.
[Lund 2004] Lund, I.K.; Andersen, H.S.; Iversen, L.F.; Olsen, O.H.; Moller, K.B.; Pedersen, A.K.; Ge, Y.; Holsworth, D.D.; Newman, M.J.; Axe, F.U.; Moller, N.P. Structure-based design of selective and potent inhibitors of protein-tyrosine phosphatase beta (2004), J. Biol. Chem., 279, 24226-24235.
[Liang 2005] Liang, F.; Lee, S.Y.; Liang, J.; Lawrence, D.S.; Zhang, Z.Y. The role of protein-tyrosine phosphatase 1B in integrin signaling (2005), J. Biol. Chem., 280, 24857-24863.
[Na 2006b] Na, M.; Oh, W.K.; Kim, Y.H.; Cai, X.F.; Kim, S.; Kim, B.Y.; Ahn, J.S. Na, M.; Yang, S.; He, L.; Oh, H.; Kim, B.S.; Oh, W.K.; Kim, B.Y.; Ahn, J.S.: Inhibition of protein tyrosine phosphatase 1B by ursane-type triterpenes isolated from Symplocos paniculata (2006), Planta Med., 72, 261-263.
[Seiner 2007] Seiner, D.R.; LaButti, J.N.; Gates, K.S. Kinetics and mechanism of protein tyrosine phosphatase 1B inactivation by acrolein (2007), Chem. Res. Toxicol., 20, 1315-1320.
[Zhang 2008a] Zhang, X.Y.; Chen, V.L.; Rosen, M.S.; Blair, E.R.; Lone, A.M.; Bishop, A.C. Allele-specific inhibition of divergent protein tyrosine phosphatases with a single small molecule (2008), Bioorg. Med. Chem., 16, 8090-8097.
[Bhattacharya 2008] Bhattacharya, S.; Labutti, J.N.; Seiner, D.R.; Gates, K.S. Oxidative inactivation of protein tyrosine phosphatase 1B by organic hydroperoxides (2008), Bioorg. Med. Chem. Lett., 18, 5856-5859.
[Hellmuth 2008] Hellmuth, K.; Grosskopf, S.; Lum, C.T.; Wuertele, M.; Roeder, N.; von Kries, J.P.; Rosario, M.; Rademann, J.; Birchmeier, W. Specific inhibitors of the protein tyrosine phosphatase Shp2 identified by high-throughput docking (2008), Proc. Natl. Acad. Sci. USA, 105, 7275-7280.
[Zhang 2008c] Zhang, X.Y.; Bishop, A.C. Engineered inhibitor sensitivity in the WPD loop of a protein tyrosine phosphatase (2008), Biochemistry, 47, 4491-4500.
[Seo 2009a] Seo, C.; Sohn, J.H.; Ahn, J.S.; Yim, J.H.; Lee, H.K.; Oh, H. Protein tyrosine phosphatase 1B inhibitory effects of depsidone and pseudodepsidone metabolites from the Antarctic lichen Stereocaulon alpinum (2009), Bioorg. Med. Chem. Lett., 19, 2801-2803.
[Seo 2009b] Seo, C.; Sohn, J.H.; Oh, H.; Kim, B.Y.; Ahn, J.S. Isolation of the protein tyrosine phosphatase 1B inhibitory metabolite from the marine-derived fungus Cosmospora sp. SF-5060 (2009), Bioorg. Med. Chem. Lett., 19, 6095-6097.
[Na 2009] Na, M.; Kim, B.Y.; Osada, H.; Ahn, J.S. Inhibition of protein tyrosine phosphatase 1B by lupeol and lupenone isolated from Sorbus commixta (2009), J. Enzyme Inhib. Med. Chem., 24, 1056-1059.
[Liu 2011] Liu, Z.; Lee, W.; Kim, S.N.; Yoon, G.; Cheon, S.H. Design, synthesis, and evaluation of bromo-retrochalcone derivatives as protein tyrosine phosphatase 1B inhibitors (2011), Bioorg. Med. Chem. Lett., 21, 3755-3758.
[Ge 2016] Ge, L.; Li, K.S.; Li, M.M.; Xiao, P.; Hou, X.B.; Chen, X.; Liu, H.D.; Lin, A.; Yu, X.; Ren, G.J.; Fang, H.; Sun, J.P. Identification of a benzo imidazole thiazole derivative as the specific irreversible inhibitor of protein tyrosine phosphatase (2016), Bioorg. Med. Chem. Lett., 26, 4795-4798 .
[Abdjul 2018] Abdjul, D.B.; Yamazaki, H.; Kanno, S.I.; Kirikoshi, R.; Tomizawa, A.; Takahashi, O.; Maarisit, W.; Losung, F.; Rotinsulu, H.; Wewengkang, D.S.; Sumilat, D.A.; Kapojos, M.M.; Namikoshi, M. Absolute structures of wedelolide derivatives and structure-activity relationships of protein tyrosine phosphatase 1B inhibitory ent-kaurene diterpenes from aerial parts of Wedelia spp. collected in Indonesia and Japan (2018), Chem. Pharm. Bull., 66, 682-687 .
[Ottana 2017] Ottana, R.; Paoli, P.; Nass, A.; Lori, G.; Cardile, V.; Adornato, I.; Rotondo, A.; Graziano, A.C.E.; Wolber, G.; Maccari, R. Discovery of 4-[(5-arylidene-4-oxothiazolidin-3-yl)methyl]benzoic acid derivatives active as novel potent allosteric inhibitors of protein tyrosine phosphatase 1B in silico studies and in vitro evaluation as insulinomimetic and anti-inflammatory agents (2017), Eur. J. Med. Chem., 127, 840-858 .
[Li 2018] Li, H.; Yang, D.; Ning, S.; Xu, Y.; Yang, F.; Yin, R.; Feng, T.; Han, S.; Guo, L.; Zhang, P.; Qu, W.; Guo, R.; Song, C.; Xiao, P.; Zhou, C.; Xu, Z.; Sun, J.P.; Yu, X. Switching of the substrate specificity of protein tyrosine phosphatase N12 by cyclin-dependent kinase 2 phosphorylation orchestrating 2 oncogenic pathways (2018), FASEB J., 32, 73-82 .
[Hon 2017] Hon, J.; Hwang, M.S.; Charnetzki, M.A.; Rashed, I.J.; Brady, P.B.; Quillin, S.; Makinen, M.W. Kinetic characterization of the inhibition of protein tyrosine phosphatase-1B by vanadyl (VO2+) chelates (2017), J. Biol. Inorg. Chem., 22, 1267-1279 .
[Sarabia-Sanchez 2017] Sarabia-Sanchez, M.J.; Trejo-Soto, P.J.; Velazquez-Lopez, J.M.; Carvente-Garcia, C.; Castillo, R.; Hernandez-Campos, A.; Avitia-Dominguez, C.; Enriquez-Mendiola, D.; Sierra-Campos, E.; Valdez-Solana, M.; Salas-Pacheco, J.M.; Tellez-Valencia, A. Novel mixed-type inhibitors of protein tyrosine phosphatase 1B. Kinetic and computational studies (2017), Molecules, 22, 2262-2278 .
[Jiang 2015] Jiang, H.; Sui, Y.; Cui, Y.; Lin, P.; Li, W.; Xing, S.; Wang, D.; Hu, M.; Fu, X. Expression, purification, and characterization of human osteoclastic protein-tyrosine phosphatase catalytic domain in Escherichia coli (2015), Protein Expr. Purif., 107, 7-12 .